Hedgehog (Hh) signaling pathwayThe Hedgehog (Hh) signaling pathway regulates embryogenesis, cell proliferation, and tissue repair
Recent advances in bladder cancer stem cells (BCSCs): A descriptive review of emerging therapeutic targets. Shuai Li, et al. iScience. 2025 Jul 18;28(7). PMC12240100, F3

Hedgehog (Hh) signaling pathwayThe Hedgehog (Hh) signaling pathway regulates embryogenesis, cell proliferation, and tissue repair. SHH binds to PTCH1, activating SMO, which triggers GLI protein activation. GLI2/3 translocate to the nucleus, regulating gene transcription. This pathway is essential for development, stem cell maintenance, and cancer progression, with tight regulation through phosphorylation, ubiquitination, and acetylation processes.Figure created using BioRender.com

Automatic matches of the figure's words to Homo sapiens gene names (unchecked): SMO, GLI3, GLI2, GSK3B, KIF7, SUFU, SHH, DYRK1B, ULK3
